sulfate reduction II (assimilatory)

Organism: Arabidopsis thaliana
Source: AraCyc 15.0

Identifier: SULFMETII-PWY
Synonyms: sulfur metabolism; sulfur assimilation
Pathway class: Assimilatory Sulfate Reduction
Linked pathways: sulfate -> sulfite oxidation IV; adenosine 5'-phosphosulfate -> sulfate activation for sulfonation; hydrogen sulfide -> L-cysteine biosynthesis I
Evidence: experimental
References: PMID 11673634, 9380766, 16307301, 11488606

Summary:
Plants serve as nutritional sulfur sources for animals. In higher plants, sulfur metabolism starts with sulfate which is acquired from soil by plant roots. The uptake of sulfate into roots and subsequent transport to leaves are mediated by sulfate transporter(s). Sulfate must be reduced before it can be incorporated into organic compounds. The reduction of sulfate to sulfide involves several intermediates. First, sulfur is activated to APS (adenosine 5'-phosphosulfate). Next, the activated form, APS, enters either the reductive sulfate assimilation pathway involving APS reductase and sulfite reductase, or the sulfation pathway involving APS kinase. The sulfation pathway is a minor pathway for sulfate assimilation. Its product PAPS is used as a sulfuryl donor in sulfotransferase reactions where a sulfate group is added to an oxygen moiety to form a sulfate ester bond. One example is the biosynthesis of glucosinolates. 

In the reductive assimilation pathway, sulfide is incorporated into cysteine, and later into methionine (L-methionine biosynthesis II), which are the two major sulfur-containing organic compounds in plants.

Interesting points of the pathway enzymes: OAS thiol-lyase (OAS-TL) and serine acetyltransferase (SAT) can form an enzyme complex and the formation of the complex is thought to play an important role in enzyme regulation. In the complex form, SAT activity is high, whereas OAS-TL activity is low. When the complex dissociates, SAT becomes inactive and OAS-TL is more active. The formation of the complex is regulated by the concentration of OAS (O-acetylserine) and sulfide, where OAS triggers the dissociation of the complex and sulfide counteracts the effect of OAS. When sulfur supply is available, the enzyme complex forms and more OAS accumulate by active SAT. OAS is subsequently converted to cysteine by free, unbound OAS-TL which is in excess supply in the cell. When the plant is under deficient sulfur supply, OAS accumulates as a result. OAS triggers the dissociation of the complex and SAT becomes inactive to ensure no additional OAS is generated.

Regulation of the pathway: In addition to the above mentioned enzyme regulation mechanism, sulfate assimilation is developmentally regulated. The highest activities of sulfate assimilation enzymes are found in growing tissues including young leaves and root tips where there is a high demand for cysteine and metionine for protein biosynthesis. The pathway is also regulated by supply of the reductants, glutathione for APS reductase and ferredoxin for sulfite reductase. In photosynthetic leaves, photosynthesis is the ultimate source of electrons. In leaves, the activity of sulfite reductase was shown directly linked to circadian phasing. Gene expression of sulfate assimilation enzymes is also found induced by sulfur deficiency conditions, exposure of plants to heavy metals, and oxidative stress.

See more in reviews[PMID 16307301].

Reactions in order:
1. H+ + sulfate + ATP => adenosine 5'-phosphosulfate + diphosphate (EC 2.7.7.4; SULFATE-ADENYLYLTRANS-RXN)
   enzyme: sulfate adenylyltransferase, encoded by APS1 (AT3G22890.1); evidence: experimental, PMID 8058839
   enzyme: sulfate adenylyltransferase, encoded by AT4G14680.2; evidence: computational
   enzyme: sulfate adenylyltransferase, encoded by APS2 (AT1G19920.1); evidence: experimental, PMID 8647819
   enzyme: ATP sulfurylase, encoded by APS4 (AT5G43780.1); located in chloroplast; evidence: experimental, PMID 10806350
   enzyme: ATP sulfurylase, encoded by APS3 (AT4G14680.1); located in chloroplast; evidence: experimental, PMID 7487067
2. 2 glutathione + adenosine 5'-phosphosulfate => 2 H+ + sulfite + AMP + glutathione disulfide (EC 1.8.4.9; 1.8.4.9-RXN)
   enzyme: APS reductase, encoded by APR1 (AT4G04610.1), APR3 (AT4G21990.1), APR2 (AT1G62180.1); inhibited by AMP; evidence: experimental, PMID 8917600, 9653199. Note: In-vitro assay of crude cell extracts expressing APR1, APR2 or APR3 indicated that all three isoenzymes have similar APS reductase activities. The enzyme activity with APS is 30- to 50-fold higher than with PAPS, and the activity is dependent on DTT. Sodium sulfate and ammonium sulfate stimulate the enzyme activity, whereas 5'-AMP inhibits the activity with a Ki value of 0.3 mM. The optimum pH for enzyme activity is 8.5.[PMID 8917600]  APR1, APR2, and APR3 have been shown to use glutathione as the hydrogen donor in vitro. The Km value for glutathione of the three isomers range from 0.6 to 1.2 mM.[PMID 9653199]
3. sulfite + 6 reduced ferredoxin [iron-sulfur] cluster + 8 H+ => hydrogen sulfide + 6 oxidized ferredoxin [iron-sulfur] cluster + 3 H2O (EC 1.8.7.1; SULFITE-REDUCTASE-FERREDOXIN-RXN)
   enzyme: sulfite reductase, encoded by SIR (AT5G04590.1); evidence: computational, experimental, PMID 9661674, 8695637

Genes (9): APS1, APS3, APS2, APS4, APR1, APR3, APR2, SIR, FdC1
